dialifor
Homo sapiens, Comparative Toxicogenomics Database, MeSH C003620

Dialifor metabolite results in decreased activity of protein:
- ACHE (PMID 33844597)

Dialifor results in decreased activity of protein:
- ACHE (PMID 33844597)

Dialifor metabolite affects the activity of protein:
- TP53 (PMID 35435491)
